An enzyme

[Reaction]
* formononetin + [reduced NADPH---hemoprotein reductase] + O2 = calycosin + [oxidized NADPH---hemoprotein reductase] + H2O

[Reactions in KEGG]
* Biochanin A + [Reduced NADPH---hemoprotein reductase] + Oxygen <=> Pratensein + [Oxidized NADPH---hemoprotein reductase] + H2O (R07776)
* Formononetin + [Reduced NADPH---hemoprotein reductase] + Oxygen <=> Calycosin + [Oxidized NADPH---hemoprotein reductase] + H2O (R03006)

[Substrates]
* formononetin; [reduced NADPH---hemoprotein reductase]; O2

[Products]
* calycosin; [oxidized NADPH---hemoprotein reductase]; H2O

[Pathways]
* Isoflavonoid biosynthesis (map00943)
* Biosynthesis of secondary metabolites (map01110)

This enzyme is isoflavone 3'-hydroxylase.
EC 1.14.14.88
Class: Oxidoreductases > Acting on paired donors, with incorporation or reduction of molecular oxygen > With reduced flavin or flavoprotein as one donor, and incorporation of one atom of oxygen into the other donor
Systematic name: formononetin,[reduced NADPH---hemoprotein reductase]:oxygen oxidoreductase (3'-hydroxylating)
Also called: isoflavone 3'-monooxygenase; CYP81E9

[Comment]
* A cytochrome P-450 (heme-thiolate) protein. Also acts on biochanin A and other isoflavones with a 4'-methoxy group. Involved in the biosynthesis of the pterocarpin phytoalexins medicarpin and maackiain.

[Orthologs]
* isoflavone 3'-hydroxylase (CYP81E9, K22932)

[History]
* EC 1.14.14.88 created 1992 as EC 1.14.13.52, transferred 2018 to EC 1.14.14.88

[References]
* Hinderer et al. Microsomal isoflavone 2'-hydroxylases and 3'-hydroxylases from chickpea (Cicer arietinum L) cell-suspensions induced for pterocarpan phytoalexin formation. FEBS Lett 214:101-106 (1987)
